Gamma-tocotrienol, a radiation countermeasure, reverses proteomic changes in serum following total-body gamma irradiation in mice
Gamma-tocotrienol, a radiation countermeasure, reverses proteomic changes in serum following total-body gamma irradiation in mice. Elliot Rosen, et al. Sci Rep. 2022;12:3387. PMC8888544, F5

Network revealing relationships of serum proteins showing change in expression in response to TBI and reversal with prophylactic treatment of GT3. Ingenuity Pathway Analysis revealed proteins associated with cellular movement, immune cell trafficking, and inflammatory response. Proteins with red-fill backgrounds signify that these were down-regulated in response to TBI relative to no TBI. Proteins with no color-fill background were not identified in the MS analysis, but have a known relationship to proteins in the network.

Text mining of the figure suggests these Homo sapiens genes: HPX, ALB, BRD4, OSM, CFB, IL23A, CASP4, MAP3K8, STAT1, NFKB1, HP, NFKBIA, NR1H3, ORM1, AHR, IL6, CSF2, RELA, TLR4, IL1B, JUNB, C3, CDKN2A, PPARG, GRB2, HBEGF, ITGAM, EGFR, CSF1, CBL, JUN
